MNXR100809: IDP exchange

Reaction: IDP (MNXM1104559) [side 1] = IDP (MNXM1104559) [side 2]
Mass and charge balanced. Transport between compartments.

The same reaction in each source database:
- BiGG EX_idp_e (IDP exchange): IDP C10H11N4O11P2 [model boundary] = IDP C10H11N4O11P2 [extracellular]
- BiGG IDPtn (IDP nuclear transport): IDP C10H11N4O11P2 [nucleus] = IDP C10H11N4O11P2 [cytosol]
- VMH IDPtn: IDP(3-) [cytosol] => IDP(3-) [nucleus]
